# orotate phosphoribosyltransferase
KEGG ortholog K00762
Symbol: pyrE
EC: 2.4.2.10

[Reactions catalysed]
- Orotidine 5'-phosphate + Diphosphate <=> Orotate + 5-Phospho-alpha-D-ribose 1-diphosphate (R01870)

[Pathways]
- Pyrimidine metabolism (map00240)
- Metabolic pathways (map01100)
- Biosynthesis of cofactors (map01240)

[Modules]
- De novo pyrimidine biosynthesis, glutamine (+ PRPP) => UMP (M00051)

[Functional classification]
- Enzymes > 2. Transferases > 2.4  Glycosyltransferases > 2.4.2  Pentosyltransferases > 2.4.2.10  orotate phosphoribosyltransferase

[Genes in model organisms]
- Saccharomyces cerevisiae (budding yeast): URA5, URA10
- Escherichia coli K-12 MG1655: pyrE
- Bacillus subtilis subsp. subtilis 168: pyrE
- Schizosaccharomyces pombe (fission yeast): ura5
- Mycobacterium tuberculosis H37Rv: pyrE
- Pseudomonas aeruginosa PAO1: pyrE
- Synechocystis sp. PCC 6803: umpS

[Cross-references]
- COG: COG0461
- GO: 0004588

[References]
- Poulsen P et al. Nucleotide sequence of the Escherichia coli pyrE gene and of the DNA in front of the protein-coding region. Eur J Biochem 135:223-9 (1983) PMID:6349999
- de Montigny J et al. Cloning and sequencing of URA10, a second gene encoding orotate phosphoribosyl transferase in Saccharomyces cerevisiae. Curr Genet 17:105-11 (1990) PMID:2182197
